Reaction catalysed:
- GDP-mannose + heteroglycan = GDP + 2(or 3)-alpha-D-mannosyl-heteroglycan

This is EC 2.4.1.48, heteroglycan alpha-mannosyltransferase.
Class: Transferases (EC 2.-.-.-) > Glycosyltransferases (EC 2.4.-.-) > Hexosyltransferases (EC 2.4.1.-)
Comments:
- The acceptor is a heteroglycan primer containing mannose, galactose and xylose.
- 1,2- and 1,3-mannosyl bonds are formed.
